KM-233
Mus musculus, Comparative Toxicogenomics Database, MeSH C512823

Interactions in context:
- KM-233 binds to and results in increased activity of CNR2 protein (PMID 27194477)

Effects on cell and tissue processes:
- [KM-233 binds to and results in increased activity of CNR2 protein] inhibits the reaction [Colforsin results in increased activation of adenylate cyclase activity], in HEK293 Cells (PMID 27194477)
- [KM-233 binds to and results in increased activity of CNR2 protein] inhibits the reaction [[Colforsin results in increased activation of adenylate cyclase activity] which results in increased abundance of Cyclic AMP], in HEK293 Cells (PMID 27194477)
- [KM-233 binds to and results in increased activity of CNR2 protein] which results in increased adenylate cyclase-inhibiting G protein-coupled acetylcholine receptor signaling pathway, in HEK293 Cells (PMID 27194477)
